Cytokines
Mus musculus, Comparative Toxicogenomics Database, MeSH D016207

Effects on cell and tissue processes:
- Cyclosporine inhibits the reaction [Cytokines results in increased cell population proliferation], in Mast Cells (PMID 8844128)
- Cytokines results in increased cell population proliferation, in Mast Cells (PMID 8844128)
- Tacrolimus inhibits the reaction [Cytokines results in increased cell population proliferation], in Mast Cells (PMID 8844128)
